Organism: Homo sapiens
Category: Metabolite Pathway / Metabolic

Summary:
1-Methylhistidine, also known as 1-MHis, 1MH, tau-methylhistidine or tele-methylhistidine, belongs to the class of organic compounds known as histidine and derivatives. 1MH is also classified as a methylamino acid. Methylamino acids are primarily proteogenic amino acids (found in proteins) which have been methylated (in situ) on their side chains by various methyltransferase enzymes. Histidine can be methylated at either the N1 or N3 position of its imidazole ring, yielding the isomers 1-methylhistidine (1MH; also referred to as tau-methylhistidine, according to IUPAC) or 3-methylhistidine (3MH; pi-methylhistidine, according to IUPAC), respectively. There is considerable confusion with regard to the nomenclature of the methylated nitrogen atoms on the imidazole ring of histidine in histidine-containing proteins (such as actin and myosin) as well as histidine-containing peptides (such as anserine and ophidine/balenine). In particular, older literature (mostly prior to the year 2000) as well as most biochemists and nutrition scientists incorrectly number the imidazole nitrogen atom most proximal to the side chain beta-carbon as 1 or N1, while organic chemists correctly designate it as 3 or N3. As a result, biochemists and nutrition scientists historically designated anserine (Npi-methylated) as beta-alanyl-N1-methylhistidine (or beta-alanyl-1-methylhistidine), whereas according to standard IUPAC nomenclature, anserine is correctly named as beta-alanyl-N3-methylhistidine. As a result, for several decades, many papers incorrectly identified 1MH as a specific marker for dietary consumption or various pathophysiological effects when they really are referring to 3MH – and vice versa. 1MH can only be generated from histidine residues through the action of methyltransferases as a protein post-translational modification event. Histidine methylation on the 1- or tau site of histidine-containing proteins is mediated by at least two enzymes: SETD3 and METTL18. SETD3, or SET domain-containing protein 3, is a protein-histidine N-methyltransferase that specifically mediates 1-methylhistidine (tau-methylhistidine) methylation of actin at 'His-73'. SETD3 is a methyltransferase that uses S-adenosyl-L-methionine to transfer the methyl group to histidine at the tau position. Histidine methylation of actin His-73 is required for smooth muscle contraction of the laboring uterus during delivery. It also reduces the nucleotide exchange rate on actin monomers and modestly accelerates actin filament assembly. SETD3-mediated histidine methylation appears to occur in all higher eukaryotes with actin, from plants to insects to vertebrates. Within cells, SETD3 is found in the cytoplasm and nucleus. Other proteins that are known to have 1MH modifications include myosin and myosin kinase. In addition to these tau-His-methylated proteins, a specialized dipeptide called ophidine (balenine) that consists of beta-alanine and 1MH is also known. Because 1MH is so abundant in skeletal muscle tissues (being found in the main myofibrillar proteins actin and myosin), the urinary concentrations of 1-methylhistidine can be used as a biomarker for skeletal muscle protein breakdown, especially for those who have been subject to muscle injury. During protein catabolism, 1-methylhistidine is released but cannot be reutilized. Therefore, the plasma concentration and urine excretion of 1-methylhistidine serve as sensitive markers of myofibrillar protein degradation. Approximately 75% of 1-methylhistidine in the human body is estimated to originate from skeletal muscle (3MH/1MH switch - PMID: 32235743 ). In addition to the degradation of muscle proteins, the 1-methylhistidine level can be moderately affected by the degradation of intestinal proteins and meat intake. 1-Methylhistidine has been found to be associated with several diseases such as Alzheimer's disease, preeclampsia, obesity, kidney disease. The normal concentration of 1-methylhistidine in the urine of healthy adult humans has been detected and quantified in a range of 17.7-153.8 micromoles per millimole (umol/mmol) of creatinine, with most studies reporting the average urinary concentration between 25-40 umol/mmol of creatinine. The average concentration of 1-methylhistidine in human blood plasma has been detected and quantified at 12.7 micromolar (uM) with a range of 9.8-15.6 uM. As a general rule, urinary 3MH is associated with white meat intake (p< 0.001), whereas urinary 1MH is associated with red meat intake (p< 0.001).

Proteins:
Solute carrier family 22 member 7 (SLC22A7, Q9Y694); Methyltransferase

Genes in the diagram:
SETD3

Compounds and other labels in the diagram:
1-Methylhistidine; Hydrogen; L-Histidine; Protein; S-Adenosylhomocysteine; S-Adenosylmethionine

References:
PMID 26317986, PMID 34986597, PMID 24137022, PMID 30526847, PMID 30626964, PMID 32235743, PMID 16079625

Pathway: Metabolism and Physiological Effects of 1-Methylhistidine (SMP0126760, PW128364)